Organism: Bifidobacterium adolescentis (strain ATCC 15703 / DSM 20083 / NCTC 11814 / E194a)

Member: Triosephosphate isomerase, gene tpiA (BAD_0834), UniProt A1A1N2, EC 5.3.1.1
  D-glyceraldehyde 3-phosphate = dihydroxyacetone phosphate [RHEA:18585]
  Location: Cytoplasm
  Evidence for the pathway: by sequence model

Pathway: gluconeogenesis (carbohydrate biosynthesis) in Bifidobacterium adolescentis (strain ATCC 15703 / DSM 20083 / NCTC 11814 / E194a).
